Pathway figure: Immune cell been suppressed in PCa
Paper: Ammonium metabolism rewiring in the prostate cancer microenvironment: Mechanisms and clinical prospects. Zihao Ye, et al. Front Oncol. 2025;15(NA). PMC12571628, F3
Text mining of the figure suggests these Homo sapiens genes: TH, GLS, ARG1, BAX, BID, FADD

Caption: Mechanism of immune cell been suppressed in PCa. In the tumor microenvironment, tumor cells drive immune dysfunction by competitively depleting key metabolites such as glutamine and arginine. Tumor and stromal cells upregulate GS and tumor endothelial marker 8 (TEM8), promoting tumor proliferation and angiogenesis while exhausting extracellular glutamine, thereby impairing T cell activation. M2 macrophages and regulatory dendritic cells enhance anti-inflammatory functions via arginine metabolism, whereas myeloid-derived suppressor cells (MDSCs) suppress immune responses through autophagy and inhibition of glutamine metabolism. Additionally, TNF-α/TNFR1 pathway activation and mitochondrial membrane potential disruption induce apoptosis in immune cells (e.g., NK cells) via Caspase cascades, coupled with reduced perforin levels and dysregulated miR-27b-9p expression. These interconnected mechanisms, metabolic competition, pro-survival adaptations, and apoptotic signaling, collectively establish a highly immunosuppressive niche, enabling tumor immune evasion. DC, dendritic cell; Arg, Arginine; Bax, BCL-2-associated; X, protein; Bid, BH3-interaction domain death agonist; TRADD, Tumor Necrosis factor receptor-associated death domain protein; FADD, Fas-associating protein with a novel death domain; APAF-1, Apoptotic protease activating factor-1; TEM8, tumor endothelial marker 8 Created in https://BioRender.com
